L-digitoxose (cpd23143) in ModelSEED biochemistry

formula C6H12O4, charge 0, mass 148.0; SMILES C[C@H](O)[C@H](O)[C@H](O)CC=O; InChIKey JWFRNGYBHLBCMB-JKUQZMGJSA-N

Synonyms: 2,6-dideoxy-L-altrose; 2,6-dideoxy-L-ribo-hexose; aldehydo-L-digitoxose

MetaCyc CPD-11914, CPD-22607

Formed in:
- H2O [inside] + ATP [inside] + L-digitoxose [outside] => ADP [inside] + Phosphate [inside] + H+ [inside] + L-digitoxose [inside] (rxn18388, EC 3.6.3.17)